MNXR153195: Chlorophyll b synthase (phytyl)

Reaction: diphosphate + Chlorophyll b = Phytyl diphosphate + Chlorophyllide b
Not balanced or not checked.
Compounds:
- diphosphate (MNXM11; chebi:33019), HO7P2, charge -3, SMILES [H]OP(=O)([O-])OP(=O)([O-])[O-]
- Chlorophyll b (MNXM736590; biggM:chlb)
- Phytyl diphosphate (MNXM741282; biggM:phdp)
- Chlorophyllide b (MNXM741348; biggM:chldb)
EC numbers: 2.5.1.62 (chlorophyll synthase)

The same reaction in each source database:
- BiGG CHLBSP (Chlorophyll b synthase (phytyl)): H+ + Chlorophyll b + Diphosphate = Chlorophyllide b + Phytyl diphosphate
